EC 2.8.2.1: aryl sulfotransferase (BRENDA) (part 5 of 10)
kcat in Homo sapiens: 0.00016 s-1 for daidzein 7-sulfate (enzyme form SULT1A1) [Nakano 2004]; 0.00033 s-1 for daidzein (enzyme form SULT2A1, 4'-sulfate formation) [Nakano 2004]; 0.00116 s-1 for genistein 7-sulfate (enzyme form SULT1A1) [Nakano 2004]; 0.0015 s-1 for genistein (enzyme form SULT2A1, 4'-sulfate formation) [Nakano 2004]; 0.00183 s-1 for daidzein 4'-sulfate (enzyme form SULT1A1) [Nakano 2004]; 0.0035 s-1 for daidzein (enzyme form SULT2A1, 7-sulfate formation) [Nakano 2004]; 0.005 s-1 for daidzein (enzyme form SULT1A3, 4'-sulfate formation) [Nakano 2004]; 0.0055 s-1 for daidzein (enzyme form SULT1A1, 4'-sulfate formation) [Nakano 2004]; 0.0062 s-1 for genistein (enzyme form SULT2A1, 7-sulfate formation) [Nakano 2004]; 0.0067 s-1 for genistein 4'-sulfate (enzyme form SULT1A1) [Nakano 2004]; 0.013 s-1 for genistein (enzyme form SULT1A1, 4'-sulfate formation) [Nakano 2004]; 0.02 s-1 for daidzein (enzyme form SULT1A1, 7-sulfate formation) [Nakano 2004]; 0.024 s-1 for genistein (enzyme form SULT1A3, 4'-sulfate formation) [Nakano 2004]; 0.035 s-1 for genistein 4'-sulfate (enzyme form SULT1E1) [Nakano 2004]; 0.06 s-1 for genistein 7-sulfate (enzyme form SULT1E1) [Nakano 2004]; 0.063 s-1 for daidzein 4'-sulfate (enzyme form SULT1E1) [Nakano 2004]; 0.076 s-1 for daidzein 7-sulfate (enzyme form SULT1E1) [Nakano 2004]; 0.095 s-1 for daidzein (enzyme form SULT1E1, 7-sulfate formation) [Nakano 2004]; 0.1065 s-1 for daidzein (enzyme form SULT1E1, 4'-sulfate formation) [Nakano 2004]; 0.11 s-1 for genistein (enzyme form SULT1A1, 7-sulfate formation) [Nakano 2004]; 0.12 s-1 for genistein (enzyme form SULT1E1, 7-sulfate formation) [Nakano 2004]; 0.124 s-1 for genistein (enzyme form SULT1E1, 4'-sulfate formation) [Nakano 2004]
kcat/KM in Homo sapiens: 0.149 mM-1 s-1 for 3-cyano-7-hydroxycoumarin (mutant enzyme Q56E/A101S/T117S/Q177K/M223I/V243L, in 50 mM HEPES, pH 7.5, 7 mM MgCl2, and 1.5 mM dithiothreitol, at 22°C) [Berger 2011]; 0.308 mM-1 s-1 for 3-cyano-7-hydroxycoumarin (mutant enzyme D249G, in 50 mM HEPES, pH 7.5, 7 mM MgCl2, and 1.5 mM dithiothreitol, at 22°C) [Berger 2011]; 0.466 mM-1 s-1 for 3-cyano-7-hydroxycoumarin (mutant enzyme Q56E/L67V/A101S/T117S/H213R/F222L/V243I/D249G, in 50 mM HEPES, pH 7.5, 7 mM MgCl2, and 1.5 mM dithiothreitol, at 22°C) [Berger 2011]; 1.2 mM-1 s-1 for 3-cyano-7-hydroxycoumarin (wild type enzyme, in 50 mM HEPES, pH 7.5, 7 mM MgCl2, and 1.5 mM dithiothreitol, at 22°C) [Berger 2011]
Specific activity in Homo sapiens: rapid, simple sensitive radioassay [Weinshilboum 1986]; 0.0024 µmol/min/mg (purified P1-PST) [Whittemore 1986]; 0.34 µmol/min/mg (purified PI-PST) [Falany 1990]; 0.0077 µmol/min/mg (purified M-PST) [Whittemore 1985]; 0.054 µmol/min/mg (purified recombinant H-PST) [Hwang 1997]; 0.2 µmol/min/mg (purified recombinant SULT1A3) [Dajani 1999a]; 0.0000007 µmol/min/mg (purified SULT1C1, substrate 4-nitrophenol) [Suiko 2000]; 0.0019 µmol/min/mg (purified SULT1C2, substrate 4-octylphenol) [Suiko 2000]; 0.002 µmol/min/mg (purified P-PST, substrate 4-nonylphenol) [Suiko 2000]; 0.0028 µmol/min/mg (purified M-PST, substrate dopamine) [Suiko 2000]; activity with diverse substrates, overview [Honma 2001]; assay development with 4-nitrophenol to distinguish SULT1A1 allozymes and SULT1B1 from liver [Tabrett 2003]; 0.059 µmol/min/mg (purified M-PST mutantD86A, substrate dopamine) [Pai 2002]; 0.063 µmol/min/mg (purified M-PST mutantD86A, substrate dopamine + Mn2+) [Pai 2002]; 0.5 µmol/min/mg (purified M-PST wild-type enzyme, substrate dopamine) [Pai 2002]; 1.13 µmol/min/mg (purified M-PST wild-type enzyme, substrate dopamine + Mn2+) [Pai 2002]; activity of P-PST and M-PST with drug compounds as substrates, overview [Sugahara 2003]; 0.106 µmol/min/mg (M-PST, substrate dobutamine) [Sugahara 2003]; 0.147 µmol/min/mg (P-PST, substrate (+/-)isoproterenol) [Sugahara 2003]; a method based on electrophoretically mediated microanalysis is developed for SULT1A1 assay. In this plug-plug electrophoretically mediated microanalysis method, the electrophoresis process prior to the in-capillary contact of enzyme and substrate permits the preseparation of the inhibitor PAP from the sulfate donor PAPS [Novakova 2004]; 0.00001 µmol/min/mg (SULT1A3, substrate L-DOPA) [Yasuda 2007a]; 0.00085 µmol/min/mg (SULT1A3, substrate DL-3-hydroxyphenylalanine) [Yasuda 2007a]; 0.00206 µmol/min/mg (SULT1A3, substrate L-tyrosine) [Yasuda 2007a]; 0.00211 µmol/min/mg (SULT1A3, substrate 3-nitro-L-tyrosine) [Yasuda 2007a]; 0.01592 µmol/min/mg (SULT1A3, substrate dopamine) [Yasuda 2007a]; 0.121 µmol/min/mg (purified SULT1A1, substrate 2-aminophenol) [Riches 2007]; development of a HPLC-based dopamine 3-O-sulfate and dopamine 4-O-sulfate product detection method, the formation of the dopamine 3-O-sulfate is much higher with SULT1A3 than the dopamine 4-O-sulfate formation, overview [Itaeaho 2007]; substrate specificity of the three allozymes SULT1A1*1, *2, and *3, overview [Ung 2007]
Specific activity in Homo sapiens: 0.0000000009 µmol/min/mg (reaction of EC 2.8.2.4, estrone sulfotransferase, SULT1A2) [Furimsky 2008]; 0.0000000023 µmol/min/mg (reaction of EC 2.8.2.4, estrone sulfotransferase, SULT1A1*2) [Furimsky 2008]; activities of SULT1A1*1 and SULT1A1*2 allozymes with trans-4-hydroxytamoxifen, overview [Ohtake 2006]; 0.00009-0.00452 µmol/min/mg (SULT activities with 3-naphthylamine, overview) [Yasuda 2007c]; 0.00014-0.00052 µmol/min/mg (SULT activities with N-hydroxy-4-aminobiphenyl, overview) [Yasuda 2007c]; 0.00031-0.01201 µmol/min/mg (SULT activities with caffeic acid, overview) [Yasuda 2007c]; 0.0066-0.0166 µmol/min/mg (SULT activities with catechol, overview) [Yasuda 2007c]; 0.00069 µmol/min/mg (isoform SULT1A3, at pH 7.0 and 37°C) [Zhang 2016]; 0.00194 µmol/min/mg (substrate dextrorphan, pH 7.0, 37°C) [Yamamoto 2016]; 0.00293 µmol/min/mg (substrate 4-nitrophenol, pH 7.0, 37°C) [Yamamoto 2016]; 0.0781 µmol/min/mg (substrate dopamine, pH 7.0, 37°C) [Yamamoto 2016]; 0.00185 µmol/min/mg (substrate doxorubicin, pH 7.0, 37°C) [Luo 2016]; 0.00504 µmol/min/mg (substrate epirubicin, pH 7.0, 37°C) [Luo 2016]; 6.4 µmol/min/mg (pH 7.0, 37°C) [Jia 2016]; 11.8 µmol/min/mg (pH 7.0, 37°C) [Jia 2016]; 14.2 µmol/min/mg (pH 7.0, 37°C) [Jia 2016]; 29.1 µmol/min/mg (pH 7.0, 37°C) [Jia 2016]
Function in Homo sapiens: metabolism (sulfonation, catalyzed by PAPS-sulfotransferases, especially SULT2A1,is one major phase II pathways for polychlorobiphenylols conjugation and for elimination of the potentially toxic compounds, overview) [James 2008]; metabolism (of all thirteen known human SULTs, isoform SULT1A3 displays the strongest dextrorphan-sulfating activity) [Yamamoto 2016]; metabolism (silencing of SULT1A1 and 3'-phosphoadenosine-5'-phosphosulfate synthase 2 leads to a significant decrease in aristolactam-DNA levels following exposure to aristolochic acid I. In GM00637 cells exposed to N-hydroxyaristolactam I, suppressing the sulfotransferase pathway leads to a significant decrease in aristolactam-DNA adduct formation) [Hashimoto 2016]; metabolism (isoform SULT4A1 interacts with both SULT1A1 and SULT1A3 when expressed in human cells. SULT4A1, SULT1A1, and SULT1A3 proteins form homodimers and heterodimers that require the sulfotransferase dimerization motif. A loss in SULT1A1/3 protein but an increase in SULT4A1 protein is observed during differentiation of neuronal SH-SY5Y cells, resulting in an increase in the toxicity of substrate dopamine) [Idris 2020]
Expression in Homo sapiens: pomegranate juice shows no effects on the expression of the sulfotransferase SULT1A family of genes (SULT1A1 and SULT1A3) in Caco-2 cells [Saruwatari 2008]; down-regulated (SULT1A1 is down-regulated in hepatocellular carcinoma) [Yeo 2010]
Localisation in Homo sapiens: cytosol [Pacifici 1989, Veronese 1994, Falany 1990, Suiko 2000, Harris 2000, Riches 2007, Najmanovich 2007, Nishimuta 2007, Wang 2006a, King 2006, Yasuda 2007b, Nowell 2006, Allali-Hassani 2007, Yasuda 2007c, Senggunprai 2009, James 2008, Berger 2011, Yu 2010, Wang 2016, Zhang 2016, Yamamoto 2016]; cytosol (P-PST) [Falany 1994, Sugahara 2003]; cytosol (M-PST) [Ganguly 1995, Sugahara 2003]; cytosol (SULT1A1 allozymes 1 and 2) [Tabrett 2003]; cytosol (SULT1A1) [Chen 2003, Duffel 2001, Hempel 2007]; cytosol (SULT1A3) [Duffel 2001]; cytosol (enzyme form SULT1A1) [Nakano 2004, Novakova 2004]; cytosol (enzyme form SULT1A3) [Nakano 2004]; cytosol (enzyme form SULT1E1) [Nakano 2004]; cytoplasm [Murias 2008]
Source tissue in Homo sapiens: colonic mucosa [Pacifici 1989]; ileum [Pacifici 1989]; adrenal gland [Rein 1982]; brain [Rein 1982, Roth 1981, Weinshilboum 1986, Veronese 1994, Whittemore 1986, Whittemore 1985]; jejunum [Rein 1982, Yoshinari 2011]; platelet [Rein 1982, Weinshilboum 1986, Kudlacek 1995, Harris 2000]; liver [Veronese 1994, Falany 1990, Wood 1994, Kudlacek 1995, Duffel 2001, Yasuda 2007a, Wang 2006a, King 2006, Meinl 2006, James 2008, Rohn 2012, Yu 2010, Wang 2016, Yamamoto 2016]; brain (TL-PST) [Wood 1994]; jejunum (mucosa, TL-PST) [Wood 1994]; liver (2 forms of P-PST: PI-PST and PII-PST, differing in their thermostability) [Falany 1994]; skin [Kudlacek 1995]; brain (M-PST) [Ganguly 1995]; intestine (M-PST) [Ganguly 1995]; platelet (M-PST) [Ganguly 1995, Yeh 2003]; T47D cell (M-PST) [Ganguly 1995]; brain (H-PST) [Hwang 1997]; hippocampus (H-PST) [Hwang 1997]; liver (SULT1A1) [Dajani 1998, Li 2001, Tabrett 2003, Nishimuta 2007]; Hep-G2 cell (hepatoma cell line) [Suiko 2000]; hepatoma cell [Suiko 2000]; HOS-TE85 cell (osteosarcoma cell line) [Dubin 2001]; HOS-TE85 cell (predominantly contains SULT1A3 activity) [Dubin 2001]; osteosarcoma cell (cell lines SaOS-2, U2-OS, PR, and HOS-TE85) [Dubin 2001]; osteosarcoma cell line (predominantly contains SULT1A3 activity) [Dubin 2001]; osteosarcoma cell line (PR cell) [Dubin 2001]; SAOS-2 cell (osteosarcoma cell line) [Dubin 2001]; SAOS-2 cell (predominantly contains SULT1A1 activity) [Dubin 2001]; U2-OS cell (osteosarcoma cell line) [Dubin 2001]; U2-OS cell (predominantly contains SULT1A1 activity) [Dubin 2001]; liver (ST1A3 and ST1A5) [Honma 2001]; liver (SULT1B1) [Tabrett 2003]; placenta (SULT1A1 alozymes 1 and 2, but no SULT1B1 expression) [Tabrett 2003]; platelet (P-PST) [Yeh 2003]; liver (enzyme form SULT1A1) [Nakano 2004, Nishimuta 2005]; liver (enzyme form SULT1A3) [Nakano 2004, Nishimuta 2005]; liver (enzyme form SULT1E1) [Nakano 2004]; blood platelet [Yeh 2004, Ohtake 2006, Yu 2010]; Hep-G2 cell [Yeh 2005, Yasuda 2007a, Bian 2007, Zhang 2016, Yamamoto 2016, Luo 2016]; thyroid gland (activity in autoimmune thyroid disease glands is significantly higher than in normal thyroids, enzyme form SULT1A3) [Ebmeier 2004]; thyroid gland (activity in autoimmune thyroid disease glands is significantly higher than in normal thyroids, SULT1A1) [Ebmeier 2004]; intestinal mucosa (enzyme form SULT1A1) [Nishimuta 2005]; intestinal mucosa (enzyme form SULT1A3) [Nishimuta 2005]; HT-29 cell (culture with TNF-alpha increases activity of SULT1A1, TGF-beta increases activity to a lesser extent, insulin also increases activity of SULT1A1) [Davies 2004]
Source tissue in Homo sapiens: HT-29 cell (culture with TNF-alpha increases activity of SULT1A1, TGF-beta increases activity to a lesser extent, insulin does not increase activity of SULT1A3) [Davies 2004]; HT-29 cell (HT-29. Culture with TNF-alpha increases activity of SULT1A1, TGF-beta increases activity to a lesser extent, insulin also increases activity of SULT1A1) [Davies 2004]; HT-29 cell (HT-29. Culture with TNF-alpha increases activity of SULT1A1, TGF-beta increases activity to a lesser extent, insulin does not increase activity of SULT1A3) [Davies 2004]; neuronal cell line (SK-N-SH. TNF-alpha, TNF-beta and insulin have little effect in activity of enzyme form SULT1A3) [Davies 2004]; neuronal cell line (SK-N-SH. TNF-alpha, TNF-beta and insulin have little effect on activity of enzyme form SULT1A1) [Davies 2004]; liver (quantitative expression analysis, overview) [Riches 2007]; no expression of SULT1A3 in adult liver [Riches 2007]; intestine (SULT1A3) [Nishimuta 2007]; MCF-7 cell [Meng 2006, Rohn 2012]; MDA-MB-231 cell [Meng 2006]; liver (SULT1A1 is the predominant phenol sulfotransferase in liver) [Wang 2006a]; commercial preparation (recombinant SULT1A1 expressed in insect Sf9 cells) [Furimsky 2008]; intestine [Furimsky 2008]; jejunum (S9 fractions) [Furimsky 2008]; liver (S9 fractions) [Furimsky 2008]; analysis of tissue specific expression of the enzyme, overview [Furimsky 2008]; wide tissue expression of SULT1A1 [Hempel 2007]; kidney [Meinl 2006]; neuroblastoma cell [Yasuda 2007b]; SK-N-MC cell [Yasuda 2007b]; blood platelet (expression of SULT1A1, activity varies with gender and season, platelet phenotypes, overview) [Nowell 2006]; liver (high expression level of SULT1A1) [Nowell 2006]; brain (SULT4A1, an orphan member of the SULT family expressed primarily in the brain) [Allali-Hassani 2007]; liver (postmenopausal) [Wang 2006b]; small intestine (postmenopausal) [Wang 2006b]; artery (pulmonary, endothelial cell) [Yasuda 2007c]; endothelial cell (primary pulmonary artery endothelial cells and lung microvascular endothelial cells) [Yasuda 2007c]; Hep-G2 cell (human hepatoma cell line, ATCC HB 8065) [Yasuda 2007c]; lung (lung microvascular endothelial cells) [Yasuda 2007c]; neuron (SULT4A1) [Yasuda 2007c]; MDA-MB-231 cell (wild-type and SULT1A1 transfected human breast cancer cell) [Murias 2008]; ZR-75-1 cell [Murias 2008]; Caco-2 cell [Saruwatari 2008, Zhang 2016, Yamamoto 2016, Luo 2016]; hepatocellular carcinoma cell [Yeo 2010]; intestine (high expression) [Yoshinari 2011]
Source tissue in Homo sapiens: not expressed in liver [Yoshinari 2011]; lung [Yamamoto 2016]; small intestine [Yamamoto 2016]; GM00637 cell [Hashimoto 2016]; HK-2 cell [Hashimoto 2016]; neuron (isoforms SULT4A1 and SULT1A1/3 colocalize in brain neurons) [Idris 2020]
Variants in Homo sapiens: C70S (mutation has no effect on enzymic activity, but the mutant is more thermosensitive than the wild-type) [Falany 1994]; E146A (site-directed mutagenesis, reduced activity with dopamine and increased activity with 4-nitrophenol compared to wild-type SULT1A3, switch of specificity to wild-type SULT1A1) [Dajani 1998]; H143Y (site-directed mutagenesis, reduced activity with dopamine compared to wild-type SULT1A3) [Dajani 1998]; H143Y/E146A (site-directed mutagenesis, reduced activity with dopamine and increased activity with 4-nitrophenol compared to wild-type SULT1A3, switch of specificity to wild-type SULT1A1) [Dajani 1998]; construction of several chimeric mutants by exchange of sequence fragments between the P-PST and the M-PST form, the structural determinants for the substrate specificity of the 2 forms comprsie the internal domain-spanning amino acid residues 84-148 [Sakakibara 1998]; E146A [Dajani 1999a]; A146E (P-PST mutant by site-directed mutagenesis, highly reduced activity with dopamine, highly increased activity wih 4-nitrophenol) [Liu 2000]; A86D/I89E (P-PST mutant by site-directed mutagenesis, highly reduced activity with dopamine, highly increased activity wih 4-nitrophenol) [Liu 2000]; A86D/I89E/A146E (P-PST mutant by site-directed mutagenesis, no activity) [Liu 2000]; D86A (M-PST mutant by site-directed mutagenesis, reduced activity) [Liu 2000, Pai 2002]; D86A/E89I (M-PST mutant by site-directed mutagenesis, reduced activity) [Liu 2000]; D86A/E89I/E146A (M-PST mutant by site-directed mutagenesis, highly reduced activity with dopamine, and highly increased activity with 4-nitrophenol) [Liu 2000]; E146A (M-PST mutant by site-directed mutagenesis, highly reduced activity with dopamine, and highly increased activity with 4-nitrophenol) [Liu 2000]; E89I (M-PST mutant by site-directed mutagenesis, reduced activity) [Liu 2000]; H108A (P-PST mutant by site-directed mutagenesis, no activity) [Liu 2000]; H108A (M-PST mutant by site-directed mutagenesis, no activity with 4-nitrophenol, highly reduced activity with dopamine) [Liu 2000]; H143Y (M-PST mutant by site-directed mutagenesis, reduced activity with dopamine, unaltered activity wih 4-nitrophenol) [Liu 2000]; I89E (P-PST mutant by site-directed mutagenesis, highly reduced activity with dopamine, highly increased activity wih 4-nitrophenol) [Liu 2000]; I89E/A146E (P-PST mutant by site-directed mutagenesis, highly reduced activity with dopamine, no activity wih 4-nitrophenol) [Liu 2000]
Variants in Homo sapiens: K48M (P-PST and M-PST mutants by site-directed mutagenesis, no activity) [Liu 2000]; K48M/H108A (M-PST mutant by site-directed mutagenesis, no activity) [Liu 2000]; N85K (M-PST mutant by site-directed mutagenesis, reduced activity) [Liu 2000]; N85K/D86A (M-PST mutant by site-directed mutagenesis, reduced activity with dopamine, unaltered activity wih 4-nitrophenol) [Liu 2000]; N85K/E89I (M-PST mutant by site-directed mutagenesis, reduced activity) [Liu 2000]; D86A (no stimulating effect by Mn2+, probably due to abolished substrate/Mn2+-complex binding via Asp86) [Pai 2002]; R130A (site-directed mutagenesis, SULT1A1 mutant, unaltered activity) [Chen 2003]; R130E (site-directed mutagenesis, SULT1A1 mutant, slightly increased activity) [Chen 2003]; R213E (site-directed mutagenesis, SULT1A1 mutant, unaltered activity) [Chen 2003]; R257A (site-directed mutagenesis, SULT1A1 mutant, no activity) [Chen 2003]; R257E (site-directed mutagenesis, SULT1A1 mutant, no activity) [Chen 2003]; R78A (site-directed mutagenesis, SULT1A1 mutant, unaltered activity) [Chen 2003]; R78E (site-directed mutagenesis, SULT1A1 mutant, no activity) [Chen 2003]; F247L (unlike wild-type enzyme SULT1A1 the mutant enzyme shows substrate inhibition with dopamine at high concentrations) [Barnett 2004]; I89A (mutation does not show any significant effect on substrate inhibition pattern with dopamine or 4-nitrophenol, enzyme form SULT1A1) [Barnett 2004]; downregulation of SULT1A1 by specific siRNA, transfection of SULT1A1 into MDA-MB-231 cells restores formation of DNA-protein cross-links and histone gamma-H2AX foci in response to aminoflavone [Meng 2006]; R213H (polymorphism of SULT1A1, overview) [Furimsky 2008]; R213H (polymorphism of SULT1A1, the mutant variant is termed SULT1A1*2) [Furimsky 2008]; G148C (naturally occuring mutation of the SULt1A1 gene, frequency is 0.49% in the Japanese population, the mutant shows reduced enzyme activity with substrate trans-4-hydroxytamoxifen compared to the wild-type enzyme) [Ohtake 2006]; sequence determination and distribution analysis of mutations other than SULT1A1*2 in the SULT1A1 gene, SULT1A1*2 allele frequency is 16.5% in the Japanese population, overview [Ohtake 2006]; genotyping of the SULT1A1*1/SULT1A1*2 polymorphism, high frequency in the population with potential consequence on the sulfonation of drugs and carcinogens, and in breast and esophageal cancers, overview [Hempel 2007]; downregulation of SULT1A3 by siRNA in SK-N-MC cells abolishes the formation of 7-hydroxyserotonin and 6-hydroxydopamine [Yasuda 2007b]

References:
[Pacifici 1989] Pacifici, G.M.; Franchi, M.; Giuliani, L. Characterization of sulphotransferase in human ileum and colon (1989), Pharmacology, 38, 146-150.
[Rein 1982] Rein, G.; Glover, V.; Sandler, M. Multiple forms of phenolsulphotransferase in human tissues: selective inhibition by dichloronitrophenol (1982), Biochem. Pharmacol., 31, 1893-1897.
[Roth 1981] Roth, J.A.; Rivett, J.; Renskers, K. Characterization of human brain phenol sulfotransferase (1981), Phenolsulfotransferase, Ment. Health Res. (Sandler, M. , Usdin, E. Eds. ) Macmillan, London, 74-85.
[Weinshilboum 1986] Weinshilboum, R.M. Phenol sulfotransferase in humans: properties, regulation, and function (1986), Fed. Proc., 45, 2223-2228.
[Veronese 1994] Veronese, M.E.; Burgess, W.; Zhu, X.; McManus, M.E. Functional characterization of two human sulphotransferase cDNAs that encode monoamine- and phenol-sulphating forms of phenol sulphotransferase: substrate kinetics, thermal-stability and inhibitor-sensitivity studies (1994), Biochem. J., 302, 497-502.
[Whittemore 1986] Whittemore, R.M.; Pearce, L.B.; Roth, J.A. Purification and kinetic characterization of a phenol-sulfating form of phenol sulfotransferase from human brain (1986), Arch. Biochem. Biophys., 249, 464-471.
[Falany 1990] Falany, C.N.; Vazquez, M.E.; Heroux, J.A.; Roth, J.A. Purification and characterization of human liver phenol-sulfating phenol sulfotransferase (1990), Arch. Biochem. Biophys., 278, 312-318.
[Whittemore 1985] Whittemore, R.M.; Pearce, L.B.; Roth, J.A. Purification and kinetic characterization of a dopamine-sulfating form of phenol sulfotransferase from human brain (1985), Biochemistry, 24, 2477-2482.
[Wood 1994] Wood, T.C.; Aksoy, I.A.; Aksoy, S.; Weinshilboum, R.M. Human liver thermolabile phenol sulfotransferase: cDNA cloning, expression and characterization (1994), Biochem. Biophys. Res. Commun., 198, 1119-1127.
[Falany 1994] Falany, C.N.; Zhuang, W.; Falany, J.L. Characterization of expressed human phenol-sulfating phenol sulfotransferase: effect of mutating cys70 on activity and thermostability (1994), Chem. Biol. Interact., 92, 57-66.
[Kudlacek 1995] Kudlacek, P.E.; Clemens, D.L.; Anderson, R.J. Characterization of recombinant human liver thermolabile phenol sulfotransferase with minoxidil as the substrate (1995), Biochem. Biophys. Res. Commun., 210, 363-369.
[Ganguly 1995] Ganguly, T.C.; Krasnykh, V.; Falany, C.N. Bacterial expression and kinetic characterization of the human monoamine-sulfating form of phenol sulfotransferase (1995), Drug Metab. Dispos., 23, 945-950.
[Hwang 1997] Hwang, S.R.; Palkovits, M.; Hook, V.Y. High level expression and characterization of recombinant human hippocampus phenol sulfotransferase: a novel phenol-sulfating form of phenol sulfotransferase (1997), Protein Expr. Purif., 11, 125-134.
[Dajani 1998] Dajani, R.; Hood, A.M.; Coughtrie, M.W.H. A single amino acid, Glu146, governs the substrate specificity of a human dopamine sulfotransferase, SULT1A3 (1998), Mol. Pharmacol., 54, 942-948.
[Sakakibara 1998] Sakakibara, Y.; Yanagisawa, K.; Takami, Y.; Nakayama, T.; Suiko, M.; Liu, M.C. Molecular cloning, expression, and functional characterization of novel mouse sulfotransferases (1998), Biochem. Biophys. Res. Commun., 247, 681-686.
[Dajani 1999a] Dajani, R.; Sharp, S.; Graham, S.; Bethell, S.S.; Cooke, R.M.; Jamieson, D.J.; Coughtrie, M.W. Kinetic properties of human dopamine sulfotransferase (SULT1A3) expressed in prokaryotic and eukaryotic systems: comparison with the recombinant enzyme purified from Escherichia coli (1999), Protein Expr. Purif., 16, 11-18.
[Liu 2000] Liu, M.C.; Suiko, M.; Sakakibara, Y. Mutational analysis of the substrate binding/catalytic domains of human M form and P form phenol sulfotransferases (2000), J. Biol. Chem., 275, 13460-13464.
[Suiko 2000] Suiko, M.; Sakakibara, Y.; Liu, M.C. Sulfation of environmental estrogen-like chemicals by human cytosolic sulfotransferases (2000), Biochem. Biophys. Res. Commun., 267, 80-84.
[Harris 2000] Harris, R.M.; Waring, R.H.; Kirk, C.J.; Hughes, P.J. Sulfation of 'estrogenic' alkylphenols and 17beta-estradiol by human platelet phenol sulfotransferases (2000), J. Biol. Chem., 275, 159-166.
[Dubin 2001] Dubin, R.L.; Hall, C.M.; Pileri, C.L.; Kudlacek, P.E.; Li, X.Y.; Yee, J.A.; Johnson, M.L.; Anderson, R.J. Thermostable (SULT1A1) and thermolabile (SULT1A3) phenol sulfotransferases in human osteosarcoma and osteoblast cells (2001), Bone, 28, 617-624.
[Li 2001] Li, X.; Clemens, D.L.; Cole, J.R.; Anderson, R.J. Characterization of human liver thermostable phenol sulfotransferase (SULT1A1) allozymes with 3,3',5-triiodothyronine as the substrate (2001), J. Endocrinol., 171, 525-532.
[Honma 2001] Honma, W.; Kamiyama, Y.; Yoshinari, K.; Sasano, H.; Shimada, M.; Nagata, K.; Yamazoe, Y. Enzymatic characterization and interspecies difference of phenol sulfotransferases, ST1A forms (2001), Drug Metab. Dispos., 29, 274-281.
[Tabrett 2003] Tabrett, C.A.; Coughtrie, M.W. Phenol sulfotransferase 1A1 activity in human liver: kinetic properties, interindividual variation and re-evaluation of the suitability of 4-nitrophenol as a probe substrate (2003), Biochem. Pharmacol., 66, 2089-2097.
[Pai 2002] Pai, T.G.; Ohkimoto, K.; Sakakibara, Y.; Suiko, M.; Sugahara, T.; Liu, M.C. Manganese stimulation and stereospecificity of the Dopa (3,4-dihydroxyphenylalanine)/tyrosine-sulfating activity of human monoamine-form phenol sulfotransferase. Kinetic studies of the mechanism using wild-type and mutant enzymes (2002), J. Biol. Chem., 277, 43813-43820.
[Chen 2003] Chen, G.; Chen, X. Arginine residues in the active site of human phenol sulfotransferase (SULT1A1) (2003), J. Biol. Chem., 278, 36358-36364.
[Yeh 2003] Yeh, C.T.; Yen, G.C. Effects of phenolic acids on human phenolsulfotransferases in relation to their antioxidant activity (2003), J. Agric. Food Chem., 51, 1474-1479.
[Sugahara 2003] Sugahara, T.; Pai, T.G.; Suiko, M.; Sakakibara, Y.; Liu, M.C. Differential roles of human monoamine (M)-form and simple phenol (P)-form phenol sulfotransferases in drug metabolism (2003), J. Biochem., 133, 259-262.
[Duffel 2001] Duffel, M.W.; Marshall, A.D.; McPhie, P.; Sharma, V.; Jakoby, W.B. Enzymatic aspects of the phenol (aryl) sulfotransferases (2001), Drug Metab. Rev., 33, 369-395.
[Nakano 2004] Nakano, H.; Ogura, K.; Takahashi, E.; Harada, T.; Nishiyama, T.; Muro, K.; Hiratsuka, A.; Kadota, S.; Watabe, T. Regioselective monosulfation and disulfation of the phytoestrogens daidzein and genistein by human liver sulfotransferases (2004), Drug Metab. Pharmacokinet., 19, 216-226.
[Yeh 2004] Yeh, C.T.; Shih, P.H.; Yen, G.C. Synergistic effect of antioxidant phenolic acids on human phenolsulfotransferase activity (2004), J. Agric. Food Chem., 52, 4139-4143.
[Yeh 2005] Yeh, C.T.; Huang, S.M.; Yen, G.C. Induction of phenolsulfotransferase expression by phenolic acids in human hepatoma HepG2 cells (2005), J. Agric. Food Chem., 53, 4766-4773.
[Barnett 2004] Barnett, A.C.; Tsvetanov, S.; Gamage, N.; Martin, J.L.; Duggleby, R.G.; McManus, M.E. Active site mutations and substrate inhibition in human sulfotransferase 1A1 and 1A3 (2004), J. Biol. Chem., 279, 18799-18805.
[Novakova 2004] Novakova, S.; Van Dyck, S.; Glatz, Z.; Van Schepdael, A.; Hoogmartens, J. Study of enzyme kinetics of phenol sulfotransferase by electrophoretically mediated microanalysis (2004), J. Chromatogr. A, 1032, 319-326.
[Ebmeier 2004] Ebmeier, C.C.; Anderson, R.J. Human thyroid phenol sulfotransferase enzymes 1A1 and 1A3: activities in normal and diseased thyroid glands, and inhibition by thyroid hormones and phytoestrogens (2004), J. Clin. Endocrinol. Metab., 89, 5597-5605.
[Nishimuta 2005] Nishimuta, H.; Tsujimoto, M.; Ogura, K.; Hiratsuka, A.; Ohtani, H.; Sawada, Y. Inhibitory effects of various beverages on ritodrine sulfation by recombinant human sulfotransferase isoforms SULT1A1 and SULT1A3 (2005), Pharm. Res., 22, 1406-1410.
[Davies 2004] Davies, E.; Tsang, C.W.; Ghazali, A.R.; Harris, R.M.; Waring, R.H. Effects of culture with TNF-alpha, TGF-beta and insulin on sulphotransferase (SULT 1A1 and 1A3) activity in human colon and neuronal cell lines (2004), Toxicol. In Vitro, 18, 749-754.
[Yasuda 2007a] Yasuda, S.; Idell, S.; Liu, M.C. Generation and release of nitrotyrosine O-sulfate by HepG2 human hepatoma cells upon SIN-1 stimulation: identification of SULT1A3 as the enzyme responsible (2007), Biochem. J., 401, 497-503.
[Riches 2007] Riches, Z.; Bloomer, J.C.; Coughtrie, M.W. Comparison of 2-aminophenol and 4-nitrophenol as in vitro probe substrates for the major human hepatic sulfotransferase, SULT1A1, demonstrates improved selectivity with 2-aminophenol (2007), Biochem. Pharmacol., 74, 352-358.
[Itaeaho 2007] Itaeaho, K.; Alakurtti, S.; Yli-Kauhaluoma, J.; Taskinen, J.; Coughtrie, M.W.; Kostiainen, R. Regioselective sulfonation of dopamine by SULT1A3 in vitro provides a molecular explanation for the preponderance of dopamine-3-O-sulfate in human blood circulation (2007), Biochem. Pharmacol., 74, 504-510.
[Najmanovich 2007] Najmanovich, R.J.; Allali-Hassani, A.; Morris, R.J.; Dombrovsky, L.; Pan, P.W.; Vedadi, M.; Plotnikov, A.N.; Edwards, A.; Arrowsmith, C.; Thornton, J.M. Analysis of binding site similarity, small-molecule similarity and experimental binding profiles in the human cytosolic sulfotransferase family (2007), Bioinformatics, 23, e104-e109.
[Nishimuta 2007] Nishimuta, H.; Ohtani, H.; Tsujimoto, M.; Ogura, K.; Hiratsuka, A.; Sawada, Y. Inhibitory effects of various beverages on human recombinant sulfotransferase isoforms SULT1A1 and SULT1A3 (2007), Biopharm. Drug Dispos., 28, 491-500.
[Meng 2006] Meng, L.H.; Shankavaram, U.; Chen, C.; Agama, K.; Fu, H.Q.; Gonzalez, F.J.; Weinstein, J.; Pommier, Y. Activation of aminoflavone (NSC 686288) by a sulfotransferase is required for the antiproliferative effect of the drug and for induction of histone gamma-H2AX (2006), Cancer Res., 66, 9656-9664.
[Wang 2006a] Wang, L.Q.; Lehmler, H.J.; Robertson, L.W.; James, M.O. Polychlorobiphenylols are selective inhibitors of human phenol sulfotransferase 1A1 with 4-nitrophenol as a substrate (2006), Chem. Biol. Interact., 159, 235-246.
[King 2006] King, R.S.; Ghosh, A.A.; Wu, J. Inhibition of human phenol and estrogen sulfotransferase by certain non-steroidal anti-inflammatory agents (2006), Curr. Drug Metab., 7, 745-753.
[Ung 2007] Ung, D.; Nagar, S. Variable sulfation of dietary polyphenols by recombinant human sulfotransferase (SULT) 1A1 genetic variants and SULT1E1 (2007), Drug Metab. Dispos., 35, 740-746.
[Furimsky 2008] Furimsky, A.M.; Green, C.E.; Hunt Sharp, L.E.; Catz, P.; Adjei, A.A.; Parman, T.; Kapetanovic, I.M.; Weinshilboum, R.M.; Iyer, L.V. Effect of resveratrol on 17{beta}-estradiol sulfation by human hepatic and jejunal S9 and recombinant SULT1E1 (2008), Drug Metab. Dispos., 36, 129-136.
[Ohtake 2006] Ohtake, E.; Kakihara, F.; Matsumoto, N.; Ozawa, S.; Ohno, Y.; Hasegawa, S.; Suzuki, H.; Kubota, T. Frequency distribution of phenol sulfotransferase 1A1 activity in platelet cells from healthy Japanese subjects (2006), Eur. J. Pharm. Sci., 28, 272-277.
[Hempel 2007] Hempel, N.; Gamage, N.; Martin, J.L.; McManus, M.E. Human cytosolic sulfotransferase SULT1A1 (2007), Int. J. Biochem. Cell Biol., 39, 685-689.
[Meinl 2006] Meinl, W.; Pabel, U.; Osterloh-Quiroz, M.; Hengstler, J.G.; Glatt, H. Human sulphotransferases are involved in the activation of aristolochic acids and are expressed in renal target tissue (2006), Int. J. Cancer, 118, 1090-1097.
[Yasuda 2007b] Yasuda, S.; Liu, M.Y.; Suiko, M.; Sakakibara, Y.; Liu, M.C. Hydroxylated serotonin and dopamine as substrates and inhibitors for human cytosolic SULT1A3 (2007), J. Neurochem., 103, 2679-2689.
[Bian 2007] Bian, H.S.; Ngo, S.Y.; Tan, W.; Wong, C.H.; Boelsterli, U.A.; Tan, T.M. Induction of human sulfotransferase 1A3 (SULT1A3) by glucocorticoids (2007), Life Sci., 81, 1659-1667.
[Nowell 2006] Nowell, S.; Falany, C.N. Pharmacogenetics of human cytosolic sulfotransferases (2006), Oncogene, 25, 1673-1678.
[Allali-Hassani 2007] Allali-Hassani, A.; Pan, P.W.; Dombrovski, L.; Najmanovich, R.; Tempel, W.; Dong, A.; Loppnau, P.; Martin, F.; Thonton, J.; Edwards, A.M.; Bochkarev, A.; Plotnikov, A.N.; Vedadi, M.; Arrowsmith, C.H. Structural and chemical profiling of the human cytosolic sulfotransferases (2007), PLoS Biol., 5, 1063-1078.
[Wang 2006b] Wang, M.; Ebmeier, C.C.; Olin, J.R.; Anderson, R.J. Sulfation of tibolone metabolites by human postmenopausal liver and small intestinal sulfotransferases (SULTs) (2006), Steroids, 71, 343-351.
[Yasuda 2007c] Yasuda, S.; Idell, S.; Fu, J.; Carter, G.; Snow, R.; Liu, M.C. Cigarette smoke toxicants as substrates and inhibitors for human cytosolic SULTs (2007), Toxicol. Appl. Pharmacol., 221, 13-20.
[Murias 2008] Murias, M.; Miksits, M.; Aust, S.; Spatzenegger, M.; Thalhammer, T.; Szekeres, T.; Jaeger, W. Metabolism of resveratrol in breast cancer cell lines: Impact of sulfotransferase 1A1 expression on cell growth inhibition (2008), Cancer Lett., 261, 172-182.
[Senggunprai 2009] Senggunprai, L.; Yoshinari, K.; Yamazoe, Y. Inhibitory effects of kynurenic acid, a tryptophan metabolite, and its derivatives on cytosolic sulfotransferases (2009), Biochem. J., 422, 455-462.
[James 2008] James, M.O.; Sacco, J.C.; Faux, L.R. Effects of food natural products on the biotransformation of PCBs (2008), Environ. Toxicol. Pharmacol., 25, 211-217.
[Saruwatari 2008] Saruwatari, A.; Okamura, S.; Nakajima, Y.; Narukawa, Y.; Takeda, T.; Tamura, H. Pomegranate juice inhibits sulfoconjugation in Caco-2 human colon carcinoma cells (2008), J. Med. Food, 11, 623-628.
[Yeo 2010] Yeo, M.; Na, Y.M.; Kim, D.K.; Kim, Y.B.; Wang, H.J.; Lee, J.A.; Cheong, J.Y.; Lee, K.J.; Paik, Y.K.; Cho, S.W. The loss of phenol sulfotransferase 1 in hepatocellular carcinogenesis (2010), Proteomics, 10, 266-276.
[Rohn 2012] Rohn, K.J.; Cook, I.T.; Leyh, T.S.; Kadlubar, S.A.; Falany, C.N. Potent inhibition of human sulfotransferase 1A1 by 17alpha-ethinylestradiol: role of 3-phosphoadenosine 5-phosphosulfate binding and structural rearrangements in regulating inhibition and activity (2012), Drug Metab. Dispos., 40, 1588-1595.
[Berger 2011] Berger, I.; Guttman, C.; Amar, D.; Zarivach, R.; Aharoni, A. The molecular basis for the broad substrate specificity of human sulfotransferase 1A1 (2011), PLoS ONE, 6, e26794.
[Yoshinari 2011] Yoshinari, K.; Sakamoto, M.; Senggunprai, L.; Yamazoe, Y. Clioquinol is sulfated by human jejunum cytosol and SULT1A3, a human-specific dopamine sulfotransferase (2011), Toxicol. Lett., 206, 229-233.
[Yu 2010] Yu, X.; Dhakal, I.B.; Beggs, M.; Edavana, V.K.; Williams, S.; Zhang, X.; Mercer, K.; Ning, B.; Lang, N.P.; Kadlubar, F.F.; Kadlubar, S. Functional genetic variants in the 3-untranslated region of sulfotransferase isoform 1A1 (SULT1A1) and their effect on enzymatic activity (2010), Toxicol. Sci., 118, 391-403.
[Wang 2016] Wang, T.; Cook, I.; Leyh, T.S. Isozyme specific allosteric regulation of human sulfotransferase 1A1 (2016), Biochemistry, 55, 4036-4046.
[Zhang 2016] Zhang, L.; Kurogi, K.; Liu, M.; Schnapp, A.; Williams, F.; Sakakibara, Y.; Suiko, M.; Liu, M. Sulfation of benzyl alcohol by the human cytosolic sulfotransferases (SULTs): A systematic analysis (2016), J. Appl. Toxicol., 36, 1090-1094.
[Yamamoto 2016] Yamamoto, A.; Kurogi, K.; Schiefer, I.T.; Liu, M.Y.; Sakakibara, Y.; Suiko, M.; Liu, M.C. Human cytosolic sulfotransferase SULT1A3 mediates the sulfation of dextrorphan (2016), Biol. Pharm. Bull., 39, 1432-1436 .
[Hashimoto 2016] Hashimoto, K.; Zaitseva, I.N.; Bonala, R.; Attaluri, S.; Ozga, K.; Iden, C.R.; Johnson, F.; Moriya, M.; Grollman, A.P.; Sidorenko, V.S. Sulfotransferase-1A1-dependent bioactivation of aristolochic acid I and N-hydroxyaristolactam I in human cells (2016), Carcinogenesis, 37, 647-655 .
[Idris 2020] Idris, M.; Mitchell, D.J.; Gordon, R.; Sidharthan, N.P.; Butcher, N.J.; Minchin, R.F. Interaction of the brain-selective sulfotransferase SULT4A1 with other cytosolic sulfotransferases effects on protein expression and function (2020), Drug Metab. Dispos., 48, 337-344 .
[Luo 2016] Luo, L.; Zhou, C.; Hui, Y.; Kurogi, K.; Sakakibara, Y.; Suiko, M.; Liu, M.C. Human cytosolic sulfotransferase SULT1C4 mediates the sulfation of doxorubicin and epirubicin (2016), Drug Metab. Pharmacokinet., 31, 163-166 .
[Jia 2016] Jia, C.; Luo, L.; Kurogi, K.; Yu, J.; Zhou, C.; Liu, M.-C. Identification of the human SULT enzymes involved in the metabolism of rotigotine (2016), J. Clin. Pharmacol., 56, 754-760 .